SRCIN1 (SRC kinase signaling inhibitor 1)
Signalling relations curated in SPIKE. Organism: Homo sapiens.

- Interacts with: BCAR1 (IP) [PMID 14657239]